Pathway: dUMP biosynthesis
Organism: Pseudomonas fluorescens (strain Pf0-1)

Class: Pyrimidine metabolism

Sub-pathway: dUMP from dCTP (dUTP route)
Step 1 of 2: dCTP deaminase, gene dcd (Pfl01_1202), UniProt Q3KH11, EC 3.5.4.13
  dCTP + H2O + H(+) = dUTP + NH4(+) [RHEA:22680]
  Function: Catalyzes the deamination of dCTP to dUTP.
  Evidence for the pathway: by sequence model
Step 2 of 2: Deoxyuridine 5'-triphosphate nucleotidohydrolase, gene dut (Pfl01_5541), UniProt Q3K4M6, EC 3.6.1.23
  dUTP + H2O = dUMP + diphosphate + H(+) [RHEA:10248]
  Cofactors: Mg(2+)
  Evidence for the pathway: by sequence model
